(R)-Lipoic acid (cpd14958) in ModelSEED biochemistry

formula C8H13O2S2, charge -1, mass 205.0; SMILES O=C([O-])CCCC[C@@H]1CCSS1; InChIKey AGBQKNBQESQNJD-SSDOTTSWSA-M

Synonyms: (R)-lipoate; (R)-(+)-Lipoate; 1,2-Dithiolane-3R-pentanoic acid; 1,2-dithiolane-3-pentanoic acid; 5-(1,2-dithiolan-3-yl)-pentanoate; 5-[(3R)-1,2-dithiolan-3-yl]pentanoate; 6,8-thioctate; 6,8-thioctic acid

KEGG C16241; MetaCyc LIPOIC-ACID; ChEBI 83088

Formed in:
- D-Proline + Dihydrolipoate => 5-Aminopentanoate + (R)-Lipoic acid (rxn15368, EC 1.21.4.1)
- H2O + Lipoyl-Protein-N6-lipoyllysine <=> (R)-Lipoic acid + Lipoyl-Protein (rxn23330, EC 3.5.1.-)
- H+ + Dihydrolipoate + ribose-1-arsenate => Arsenite + (R)-Lipoic acid + RIBOSE (rxn24223)
- NAD + Dihydrolipoate <=> NADH + H+ + (R)-Lipoic acid (rxn28546, EC 1.8.1.-, 1.8.1.4)
- (R)-Lipoic acid [outside] <=> (R)-Lipoic acid [inside] (rxn29146)
- H+ + Dihydrolipoate + ribose-1-arsenate => Arsenite + (R)-Lipoic acid + beta-D-Ribofuranose (rxn37275)
- NADP + Dihydrolipoate <=> NADPH + H+ + (R)-Lipoic acid (rxn41602)
- H+ + Dihydrolipoate + ribose-1-arsenate => D-Ribose + Arsenite + (R)-Lipoic acid (rxn43590)
- H2O + Lipoyl-Protein-N6-lipoyllysine <=> (R)-Lipoic acid + BCCP-monomers (rxn44280)
- PPi + (R)-lipoyl-GMP => GTP + H+ + (R)-Lipoic acid (rxn52331)
Consumed in:
- ATP + H+ + (R)-Lipoic acid <=> PPi + Lipoyl-AMP (rxn15699, EC 2.7.7.63)
- ATP + H+ + (R)-Lipoic acid + Apo-GcvH <=> PPi + AMP + PROTEIN-LIPOYLLYSINE (rxn25981, EC 2.7.7.63)
- ATP + (R)-Lipoic acid + E2P-MONOMER <=> PPi + AMP + ACEF-LIPOATE (rxn28556)
- ATP + (R)-Lipoic acid + E2O-MONOMER <=> PPi + AMP + SUCB-LIPOATE (rxn28557)
- ATP + (R)-Lipoic acid + BCCP-monomers <=> PPi + AMP + H+ + Lipoyl-Protein-N6-lipoyllysine (rxn41348, EC 6.3.1.20)
- ATP + (R)-Lipoic acid + Gcv-H <=> PPi + AMP + H+ + PROTEIN-LIPOYLLYSINE (rxn46869)
- ATP + (R)-Lipoic acid + L-lysyl-[lipoyl-carrier protein] <=> PPi + AMP + H+ + (R)-N(6)-lipoyl-L-lysyl-[lipoyl-carrier protein] (rxn52782)